DYNC1I1 (Homo sapiens): relations recorded in Comparative Toxicogenomics Database
Gene-to-gene relations here were derived automatically, often by joining two papers through a shared chemical. They need not mean that one gene acts on the other.

DYNC1I1 has its expression controlled by NOG [PMID 27188386]; TNF [PMID 30547786].
DYNC1I1 is affected by 17beta-estradiol [PMID 14699072]; 2,3,7,8-tetrachlorodibenzodioxine [PMID 21296121, 33387578]; 4,4'-sulfonyldiphenol [PMID 31601247]; CGP 52608 [PMID 28238834]; S-(1,2-dichlorovinyl)-L-cysteine [PMID 35811015]; aflatoxin B1 [PMID 30157460]; arsenite(3-) [PMID 23974009]; benzo[a]pyrene [PMID 27901495]; bisphenol A [PMID 31601247]; bortezomib [PMID 20977926]; cocaine [PMID 12629581]; cyclosporin A [PMID 27989131]; dorsomorphin [PMID 27188386]; doxorubicin [PMID 29803840]; fulvestrant [PMID 31601247]; hexadecanoic acid [PMID 30547786]; lead(0) [PMID 28903495]; lipopolysaccharide [PMID 35811015]; nickel atom [PMID 24768652, 25583101]; oleic acid [PMID 30547786]; panobinostat [PMID 26272509, 27188386]; sodium arsenite [PMID 34032870]; sunitinib [PMID 31533062]; temozolomide [PMID 31758290]; thapsigargin [PMID 22378314].
DYNC1I1 is affected by trichostatin A [PMID 24935251, 26272509, 27188386]; triclosan [PMID 30510588]; tunicamycin [PMID 22378314]; valproic acid [PMID 23179753, 24383497, 24935251, 25979313, 26272509, 27188386 and 2 more].
DYNC1I1 is in a complex with RORA.